MNXR165931: reaction in the MetaNetX namespace

Reaction: AH2 + NH4(+) + a 2-oxocarboxylate = A + a D-alpha-amino acid + H2O
Not balanced or not checked.
Compounds:
- AH2 (MNXM1105763; chebi:17499), H4*, charge 0, SMILES [H][*]([H])([H])[H]
- NH4(+) (MNXM729302; chebi:28938), H4N, charge 1, SMILES [H][N+]([H])([H])[H]
- a 2-oxocarboxylate (MNXM730322; chebi:35179), C2O3*, charge -1, SMILES [*]C(=O)C(=O)[O-]
- A (MNXM35; chebi:13193), H4*, charge 0, SMILES [H][*]([H])([H])[H]
- a D-alpha-amino acid (MNXM774; chebi:59871), C2H4NO2*, charge 0, SMILES [*][C@@H]([NH3+])C(=O)[O-]
- H2O (WATER; mnx:WATER), H2O, charge 0, SMILES [H]O[H]

The same reaction in each source database:
- Rhea 18125: a D-alpha-amino acid + A + H2O = a 2-oxocarboxylate + AH2 + NH4(+)
